TIMM23: pathway-derived functional interactions
Reactome functional interaction network. Organism: Homo sapiens.

TIMM23 is acted on by [catalysis] PMPCA, PMPCB.
TIMM23 is functionally linked, without direction, to [same complex, shared input] NDUFB8, OTC.
TIMM23 is functionally linked, without direction, to [same complex] DNAJC19, GRPEL1, GRPEL2, HSPA9, PAM16, TIMM17A, TIMM17B, TIMM21, TIMM44, TIMM50.